Skeletal Muscle Atrophy: Discovery of Mechanisms and Potential Therapies
Skeletal Muscle Atrophy: Discovery of Mechanisms and Potential Therapies. Scott M. Ebert, et al. Physiology (Bethesda). 2019 Jul 1;34(4):232-239. PMC6863373, F2

A different and more recently identified pathway to skeletal muscle atrophy, involving ATF4, Gadd45a, and p21During fasting, immobilization, and aging, an ATF4 heterodimer activates the Gadd45a and p21 genes within skeletal muscle fibers, leading to increased expression of Gadd45a and p21 proteins. Gadd45a is a small globular protein that specifically interacts with at least 67 skeletal muscle proteins, including 11 protein kinases and 3 protein tyrosine phosphatases. To date, one Gadd45a-interacting protein has been studied in detail: the MAP kinase kinase kinase MEKK4, which is allosterically activated by Gadd45a binding. The Gadd45a/MEKK4 complex activates four MAP kinase kinases (MKK3, 4, 6, and 7), leading to activation of p38 MAP kinase; this signaling cascade promotes muscle atrophy via biochemical mechanisms that are not yet understood. p21 is a small, intrinsically disordered protein that promotes muscle atrophy by an unknown biochemical mechanism. One important downstream effect of p21 is repression of the spermine oxidase (Smox) gene, which encodes an enzyme that protects against muscle atrophy. Additional regulators of the Gadd45a gene include histone deacetylase 4 (HDAC4; during muscle denervation) and perhaps Foxo transcription factors (during fasting); additional regulators of the p21 gene include p53 (during immobilization).

Candidate Homo sapiens genes, from OCR of the figure and alias matching: ATF4, HDAC4, GADD45A, SMOX
